# ybiI

Organism: Escherichia coli K-12 MG1655
Source: RegulonDB 14.5
Location: 838190-838456, reverse strand
Promoter sequences: the transcription start is the capital letter

Genes in order:
1. ybiI (b0803): zinc finger domain-containing protein YbiI

Transcription units:
- ybiI, from promoter ybiIp6 (sigma38), start -28 from ybiI, sequence tggtcggagatctgatgcttgaactgcccgagttcgtccctggattagctacacttaactGtacaagtattgatatgggga. Weak evidence.
